MNXR110864: L-aspartate:NADP+ oxidoreductase (deaminating)

Reaction: L-aspartate + NADP(+) + H2O = H(+) + oxaloacetate + NH4(+) + NADPH
Mass and charge balanced.
Compounds:
- L-aspartate (MNXM1364497; chebi:29991), C4H6NO4, charge -1, SMILES [NH3+][C@@H](CC(=O)[O-])C(=O)[O-]
- NADP(+) (MNXM5; chebi:58349), C21H25N7O17P3, charge -3, SMILES NC(=O)C1=CC=C[N+]([C@@H]2O[C@H](COP(=O)([O-])OP(=O)([O-])OC[C@H]3O[C@@H](N4C=NC5=C4N=CN=C5N)[C@H](OP(=O)([O-])[O-])[C@@H]3O)[C@@H](O)[C@H]2O)=C1
- H2O (WATER; mnx:WATER), H2O, charge 0, SMILES [H]O[H]
- H(+) (MNXM1; mnx:PROTON), H, charge 1, SMILES [H+]
- oxaloacetate (MNXM46; chebi:16452), C4H2O5, charge -2, SMILES O=C([O-])CC(=O)C(=O)[O-]
- NH4(+) (MNXM729302; chebi:28938), H4N, charge 1, SMILES [H][N+]([H])([H])[H]
- NADPH (MNXM738702; chebi:57783), C21H26N7O17P3, charge -4, SMILES NC(=O)C1=CN([C@@H]2O[C@H](COP(=O)([O-])OP(=O)([O-])OC[C@H]3O[C@@H](N4C=NC5=C4N=CN=C5N)[C@H](OP(=O)([O-])[O-])[C@@H]3O)[C@@H](O)[C@H]2O)C=CC1
EC numbers: 1.4.1.21 (aspartate dehydrogenase)

The same reaction in each source database:
- KEGG R07165 (L-aspartate:NADP+ oxidoreductase (deaminating)): L-Aspartate + H2O + NADP+ <=> Oxaloacetate + Ammonia + NADPH + H+
- Rhea 11784: L-aspartate + NADP(+) + H2O = oxaloacetate + NH4(+) + NADPH + H(+)
- SABIO-RK 7741: H2O + L-Aspartate + NADP+ = H+ + NADPH + NH3 + Oxaloacetate
- ModelSEED rxn04953 (L-aspartate:NADP+ oxidoreductase (deaminating); L-aspartate:NAD(P)+ oxidoreductase (deaminating); NAD-dependent aspartate dehydrogenase; NADH2-dependent aspartate dehydrogenase; NADP+-dependent aspartate dehydrogenase; R07165; aspartate dehydrogenase): H2O + NADP + L-Aspartate = NADPH + NH3 + Oxaloacetate + H+
